Regulated entity: RalGAP2
Type: complex
Organism: Homo sapiens
Identifier: SIGNOR-C469
Members: RALGAPA2, RALGAPB

Curated causal relations that act on it:
- RALGAPA2 (Ral GTPase-activating protein subunit alpha-2) is a component of RalGAP2 (complex).
  Evidence (PMID 21148297; Mus musculus): Here we report the identification and characterization of a Ral GAP complex (RGC) that mediates the activation of RalA downstream of the PI 3-kinase/Akt pathway. The complex is composed of an RGC1 regulatory subunit and an RGC2 catalytic subunit (previously identified as AS250) that directly stimulates the guanosine triphosphate hydrolysis of RalA.
- RALGAPB (Ral GTPase-activating protein subunit beta) is a component of RalGAP2 (complex).
  Evidence (PMID 21148297; Mus musculus, 3T3-L1 cell): Here we report the identification and characterization of a Ral GAP complex (RGC) that mediates the activation of RalA downstream of the PI 3-kinase/Akt pathway. The complex is composed of an RGC1 regulatory subunit and an RGC2 catalytic subunit (previously identified as AS250) that directly stimulates the guanosine triphosphate hydrolysis of RalA.